Mir181b-1 (MGI:MGI:3618735)
Organism: Mus musculus
Type: Gene Ontology causal activity model

Annotated activities:
- Mir181b-1 acts causally upstream of or within regulation of isotype switching [PMID 18762567]
- Mir181b-1 acts causally upstream of or within negative regulation of gene expression [PMID 18762567]
- Mir181b-1 acts causally upstream of or within long-term synaptic potentiation [PMID 25858512]